NPR2 (natriuretic peptide receptor 2)
Homo sapiens, PhosphoSitePlus regulatory sites

Protein type: EC 4.6.1.2; Guanylyl cyclase; KINASE; Kinase, protein; Lyase; Membrane protein, integral; Nucleotide Metabolism - purine; Protein kinase, RGC; Protein kinase, dual-specificity (receptor); Receptor, misc.
UniProt: P20594

Modified sites with a known effect (1):
- Y808 phosphorylation: LLLRMEQyANNLEKL | function: enzymatic activity, altered | PMID 23586811
